Category: BRAF
Organism: Homo sapiens
Source: CancerGeneCensus, translocation partner

Members (6):
1. AKAP9, CEP89, FAM131B, KIAA1549, LSM14A, SND1